Text mining of the figure suggests these Homo sapiens genes: LTA, TLR2, TLR1, IRAK1, IRAK4, TAB2, TAB1, TIRAP, MYD88, PCSK9, NLRP3, IRF3, TRAF3, TBK1, IRF7, GSDMD

Caption: Key signaling pathways in atherosclerosis. a TLR signaling pathway. TLR stimulation triggers MyD88 to interact with IRAK4 (interleukin-1 receptor-associated kinase 4), which transmits signals into NF-κB and MAPK to activate the expression of inflammatory cytokines via the MyD88-dependent pathway. Endosomal TLRs transmit signals through the TRIF-dependent pathway. TRIF together with RIP1, TRAF6, and Pellino-1 activate TAK1 or with noncanonical TBK1 (Tank-binding-kinase 1) and IKKε (IKKi) activates interferon regulatory factor 3 (IRF3) and 7 to induce inflammatory cytokines. b NLRP3 inflammasome pathways. The activation of NLRP3 inflammasome has two steps: the priming and the activation. The priming is triggered by endogenous cytokines or microbial molecules. The activation of NLRP3 inflammasome includes canonical and noncanonical pathways. The canonical activation induces caspase-1 activation, which processes pro-IL-1β/pro-IL-18 to IL-1β/IL-18 active form. The noncanonical activation induced by mouse caspase-11, and human caspase-4 and caspase-5, indirectly promotes the expression of pro-IL-1β/pro-IL-18. Activated caspase-1 and caspase-11 can cleave GSDMD (gasdermin D), leading to the formation of pores in the plasma membrane and causing pyroptosis and the release of IL-1β/IL-18. c PCSK9 pathways. The expression of PCSK9 can be activated by oxLDL, LPS, and pro-inflammatory cytokines in ECs, VSMCs, and macrophages. In the absence of PCSK9, the LDL–LDLR complex is internalized. Subsequently, internalized LDLR-LDL-C complex dissociates and LDLR is recycled to the cell surface, whereas LDL-C is directed to lysosomes for degradation. PCSK9 can mediate internalized LDLR-LDL-C complex to degrade, and promote oxLDL-induced inflammation through increasing expression of LOX-1 and TLR4, which increases oxLDL uptake and upregulates inflammatory cytokine expression via activation of ROS and NF-κB
Paper: Inflammation and atherosclerosis: signaling pathways and therapeutic intervention. Peng Kong, et al. Signal Transduct Target Ther. 2022;7:131. PMC9033871, F3
Pathway figure: Inflammation and atherosclerosis: signaling pathways and therapeutic intervention
